Transcriptional regulation of macropinocytosis
Transcriptional activation of macropinocytosis by the Hippo pathway following nutrient limitation. Sharanya Sivanand, et al. Genes Dev. 2020 Oct 1;34(19-20):1253-1255. PMC7528698, F1

Transcriptional regulation of macropinocytosis. In response to leucine limitation, found that nuclear localization of Yap/Taz and transcriptional activation of the TEAD transcription factors promote increased expression of Axl. Activation of the TAM (Tyro3–Axl–Mertk) receptor by Gas6 facilitates PI3K/Akt signaling to promote bulk nutrient scavenging and sustain intracellular amino acid levels for growth and proliferation.

Possible Homo sapiens genes, matched automatically to the figure's text: GAS6, TAM, AXL
